CD80 (Homo sapiens): relations recorded in Comparative Toxicogenomics Database
This database curates links between chemicals and genes. Its gene-to-gene pairs are inferred by rule, often only because both genes are linked to the same chemical, so the cited papers may not show a direct effect.

CD80 controls expression of CCL22 [PMID 12023397]; TNF [PMID 12538815].
CD80 has its expression controlled by BCL6 [PMID 25543051, 27546522]; CD40LG [PMID 19186073]; CSF2 [PMID 25725100]; GSTM1 [PMID 21169129]; HBA1 [PMID 21169129]; HBA2 [PMID 21169129]; IFNG [PMID 15663903]; IL4 [PMID 31958493]; RARRES2; TNF [PMID 31958493].
CD80 is affected by (-)-demecolcine [PMID 23649840]; 1,4-benzoquinone [PMID 31958493]; 2,3,7,8-tetrachlorodibenzodioxine [PMID 21807014, 25543051]; 2-palmitoylglycerol [PMID 37199045]; 4-methylhistamine [PMID 12538815]; 5-aza-2'-deoxycytidine [PMID 19401350]; 9-cis-retinoic acid [PMID 17475839]; Arsenic [PMID 24675094]; Arsenic Trioxide [PMID 32642412]; Bandrowski's base [PMID 31958493]; Delta(9)-tetrahydrocannabinol [PMID 23727458]; Dimaprit [PMID 12538815]; GW 9662 [PMID 17475839]; Ranitidine [PMID 12538815]; Rosiglitazone [PMID 17475839]; S-(1,2-dichlorovinyl)-L-cysteine [PMID 35811015]; Triptolide [PMID 15663903]; Vincristine [PMID 23649840]; all-trans-retinoic acid [PMID 15454112]; alpha-hexylcinnamaldehyde [PMID 31958493]; aluminium hydroxide [PMID 18390722]; benzo[a]pyrene [PMID 27901495]; bisphenol A [PMID 35628159]; bucladesine [PMID 12538815]; calcitriol [PMID 10679076, 19186073].
CD80 is affected by carmustine [PMID 15980968]; chromium(6+) [PMID 17026843]; cortisol [PMID 15086553, 15241357]; diethyl maleate [PMID 31958493]; ethyl methanesulfonate [PMID 23649840]; famotidine [PMID 12538815]; formaldehyde [PMID 23649840]; glucuronoxylomannan [PMID 12864811]; helenalin [PMID 15894585]; histamine [PMID 12538815]; hydroxycitronellal [PMID 17936526]; imidurea [PMID 31958493]; ionomycin [PMID 31958493]; irinotecan [PMID 15956246]; lipopolysaccharide [PMID 11884429, 12538815, 15135313, 15246609, 15663903, 16299289 and 14 more]; lupane [PMID 16388738]; methyl methanesulfonate [PMID 23649840]; muramyl dipeptide [PMID 16299289]; nickel atom [PMID 25583101]; nickel dichloride [PMID 25458486]; nickel sulfate [PMID 25673294]; phorbol 13-acetate 12-myristate [PMID 30218697]; poly(I:C) [PMID 15246609]; polysaccharide [PMID 15894585, 23108216, 25019244]; protein kinase inhibitor [PMID 28003376].
CD80 is affected by tacrolimus hydrate [PMID 15241357]; zoledronic acid [PMID 19446661].
CD80 is in a complex with BCL6.